CD8alpha-beta complex
Organism: Mus musculus
Complex Portal accession: CPX-6702
Also called: CD8alphabeta complex; CD8A-CB8B heterodimer; CD8ab complex
Assembly: Heterodimer

Integral membrane glycoprotein coreceptor complex that plays an essential role in the immune response and serves multiple functions in responses against both external and internal attacks. In T-cells, functions primarily as a T-cell receptor (TCR) coreceptor for the peptide-bound MHC (pMHC) class I complex. Interacts with the pMHC class I complex via its extracellular immunoglobulin domains, and potentially enhances TCR-pMHC binding of low-affinity TCRs. In turn, recruits the intracellular Src kinase Lck (P06240) to the vicinity of the TCR complex. Lck then initiates different intracellular signaling pathways by phosphorylating various substrates ultimately leading to lymphokine production, motility, adhesion and activation of cytotoxic T-lymphocytes (CTLs). This mechanism enables CTLs to recognize and eliminate infected cells and tumour cells. Additionally, plays a critical role in thymic selection of CD8+ T-cells. A palmitoylation site in the cytoplasmic tail of CD8B subunit contributes to partitioning of CD8 into the plasma membrane lipid rafts where signaling proteins are enriched. CD8ab complex is a stronger co-receptor than the related CD8aa (CPX-6742) complex. Both may occur on the same cells.

Gene Ontology: adaptive immune response (GO:0002250); T cell receptor signaling pathway (GO:0050852); activating MHC class I receptor activity (GO:0032397); receptor complex (GO:0043235); T cell activation (GO:0042110); coreceptor activity (GO:0015026); MHC class I protein complex binding (GO:0023024); plasma membrane (GO:0005886)

Components:
1. Cd8a (T-cell surface glycoprotein CD8 alpha chain, UniProt P01731), 1 copy
2. Cd8b1 (T-cell surface glycoprotein CD8 beta chain, UniProt P10300), 1 copy

PDB structures: 3b9k, 2atp
Evidence: physical interaction evidence used in manual assertion (ECO:0000353); intact:EBI-7541434
References: PMID 22081144, PMID 16356863